Ligand: CNTNAP2
Organism: Homo sapiens
Protein name: Contactin-associated protein-like 2

Receptors in cell-cell communication lists:
1. CNTN2 (Contactin-2): listed by Baccin 2019 (via LIANA); most lists have ligand and receptor the other way round